Organism: Rhizobium sp. NGR234
Source: RegPrecise 3
Regulator type: RNA regulatory element
Size: 8 genes in 3 operons
Method: comparative genomics reconstruction; positions are relative to the first gene's start codon

Regulated operons:
- thiB-thiP-thiQ. Element: CTGCTCTAACGGGGT... at -162 (score 61.3). Genes: thiB (NGR_c32610): Thiamin ABC transporter, substrate-binding component; thiP (NGR_c32620): Thiamin ABC transporter, transmembrane component; thiQ (NGR_c32630): Thiamin ABC transporter, ATPase component.
- thiC-thiOS-thiG-thiE. Element: GTCCATTCACCAGGG... at -210 (score 73.1). Genes: thiC (NGR_b02930): Thiamin biosynthesis protein ThiC; thiOS (NGR_b02920): Glycine oxidase ThiO (EC 1.4.3.19) / thiamine biosynthesis protein ThiS; thiG (NGR_b02910): Thiazole biosynthesis protein ThiG; thiE (NGR_b02900): Thiamin-phosphate pyrophosphorylase (EC 2.5.1.3).
- thiD. Element: CCTCCATTCCGAGGG... at -162 (score 68.3). Genes: thiD (NGR_b18410): Phosphomethylpyrimidine kinase (EC 2.7.4.7).

Regulon: TPP regulon
Biological process: Thiamine biosynthesis
Effector: Thiamine pyrophosphate
Regulator family: RF00059
Regulog: TPP - Rhizobiales
